GSK 3987
Mus musculus, Comparative Toxicogenomics Database, MeSH C504517

GSK 3987 binds to protein:
- Nr1h3 (PMID 16107141)
